Organism: Synechococcus sp. (strain WH7803)

Member: Acyl carrier protein, gene acpP (SynWH7803_0197), UniProt A5GI58
  Location: Cytoplasm
  Function: Carrier of the growing fatty acid chain in fatty acid biosynthesis.
  Evidence for the pathway: by sequence model
Member: Beta-ketoacyl-[acyl-carrier-protein] synthase III, gene fabH (SynWH7803_2250), UniProt A5GP11, EC 2.3.1.180
  malonyl-[ACP] + acetyl-CoA + H(+) = 3-oxobutanoyl-[ACP] + CO2 + CoA [RHEA:12080]
  Location: Cytoplasm
  Evidence for the pathway: by sequence model

Pathway: fatty acid biosynthesis (lipid metabolism) in Synechococcus sp. (strain WH7803).
